IMP biosynthesis via de novo pathway in Staphylococcus aureus (strain MW2)

Class: Purine metabolism

Sub-pathway: N(1)-(5-phospho-D-ribosyl)glycinamide from 5-phospho-alpha-D-ribose 1-diphosphate
Step 1 of 2: Amidophosphoribosyltransferase, gene purF (MW0953), UniProt Q8NX91, EC 2.4.2.14
  5-phospho-beta-D-ribosylamine + L-glutamate + diphosphate = 5-phospho-alpha-D-ribose 1-diphosphate + L-glutamine + H2O [RHEA:14905]
  Cofactors: Mg(2+)
  Evidence for the pathway: by sequence model
Step 2 of 2: Phosphoribosylamine--glycine ligase, gene purD (MW0957), UniProt Q8NX87, EC 6.3.4.13
  5-phospho-beta-D-ribosylamine + glycine + ATP = N(1)-(5-phospho-beta-D-ribosyl)glycinamide + ADP + phosphate + H(+) [RHEA:17453]
  Cofactors: Mg(2+), Mn(2+)
  Evidence for the pathway: by sequence model

Sub-pathway: N(2)-formyl-N(1)-(5-phospho-D-ribosyl)glycinamide from N(1)-(5-phospho-D-ribosyl)glycinamide (10-formyl THF route)
Step 1 of 1: Phosphoribosylglycinamide formyltransferase, gene purN (MW0955), UniProt Q8NX89, EC 2.1.2.2
  N(1)-(5-phospho-beta-D-ribosyl)glycinamide + (6R)-10-formyltetrahydrofolate = N(2)-formyl-N(1)-(5-phospho-beta-D-ribosyl)glycinamide + (6S)-5,6,7,8-tetrahydrofolate + H(+) [RHEA:15053]
  Evidence for the pathway: by sequence model

Sub-pathway: 5-amino-1-(5-phospho-D-ribosyl)imidazole from N(2)-formyl-N(1)-(5-phospho-D-ribosyl)glycinamide
Step 1 of 2: Phosphoribosylformylglycinamidine synthase subunit PurL, gene purL (MW0952), UniProt Q8NX92, EC 6.3.5.3
  N(2)-formyl-N(1)-(5-phospho-beta-D-ribosyl)glycinamide + L-glutamine + ATP + H2O = 2-formamido-N(1)-(5-O-phospho-beta-D-ribosyl)acetamidine + L-glutamate + ADP + phosphate + H(+) [RHEA:17129]
  Location: Cytoplasm
  Function: Part of the phosphoribosylformylglycinamidine synthase complex involved in the purines biosynthetic pathway. Catalyzes the ATP-dependent conversion of formylglycinamide ribonucleotide (FGAR) and glutamine to yield formylglycinamidine ribonucleotide (FGAM) and glutamate. The FGAM synthase complex is composed of three subunits. PurQ produces an ammonia molecule by converting glutamine to glutamate. PurL transfers the ammonia molecule to FGAR to form FGAM in an ATP-dependent manner. PurS interacts with PurQ and PurL and is thought to assist in the transfer of the ammonia molecule from PurQ to PurL.
  Evidence for the pathway: by sequence model
Step 1 of 2: Phosphoribosylformylglycinamidine synthase subunit PurQ, gene purQ (MW0951), UniProt Q8NX93, EC 6.3.5.3, 3.5.1.2
  N(2)-formyl-N(1)-(5-phospho-beta-D-ribosyl)glycinamide + L-glutamine + ATP + H2O = 2-formamido-N(1)-(5-O-phospho-beta-D-ribosyl)acetamidine + L-glutamate + ADP + phosphate + H(+) [RHEA:17129]
  L-glutamine + H2O = L-glutamate + NH4(+) [RHEA:15889]
  Location: Cytoplasm
  Function: Part of the phosphoribosylformylglycinamidine synthase complex involved in the purines biosynthetic pathway. Catalyzes the ATP-dependent conversion of formylglycinamide ribonucleotide (FGAR) and glutamine to yield formylglycinamidine ribonucleotide (FGAM) and glutamate. The FGAM synthase complex is composed of three subunits. PurQ produces an ammonia molecule by converting glutamine to glutamate. PurL transfers the ammonia molecule to FGAR to form FGAM in an ATP-dependent manner. PurS interacts with PurQ and PurL and is thought to assist in the transfer of the ammonia molecule from PurQ to PurL.
  Evidence for the pathway: by sequence model
Step 2 of 2: Phosphoribosylformylglycinamidine cyclo-ligase, gene purM (MW0954), UniProt Q8NX90, EC 6.3.3.1
  2-formamido-N(1)-(5-O-phospho-beta-D-ribosyl)acetamidine + ATP = 5-amino-1-(5-phospho-beta-D-ribosyl)imidazole + ADP + phosphate + H(+) [RHEA:23032]
  Location: Cytoplasm

Sub-pathway: 5-amino-1-(5-phospho-D-ribosyl)imidazole-4-carboxylate from 5-amino-1-(5-phospho-D-ribosyl)imidazole (N5-CAIR route)
Step 1 of 2: N5-carboxyaminoimidazole ribonucleotide synthase, gene purK (MW0948), UniProt Q8NX94, EC 6.3.4.18
  5-amino-1-(5-phospho-beta-D-ribosyl)imidazole + hydrogencarbonate + ATP = 5-carboxyamino-1-(5-phospho-D-ribosyl)imidazole + ADP + phosphate + 2 H(+) [RHEA:19317]
  Function: Catalyzes the ATP-dependent conversion of 5-aminoimidazole ribonucleotide (AIR) and HCO(3)(-) to N5-carboxyaminoimidazole ribonucleotide (N5-CAIR).
  Evidence for the pathway: by sequence model

Sub-pathway: 5-amino-1-(5-phospho-D-ribosyl)imidazole-4-carboxamide from 5-amino-1-(5-phospho-D-ribosyl)imidazole-4-carboxylate
Step 1 of 2: Phosphoribosylaminoimidazole-succinocarboxamide synthase, gene purC (MW0949), UniProt P65892, EC 6.3.2.6
  5-amino-1-(5-phospho-D-ribosyl)imidazole-4-carboxylate + L-aspartate + ATP = (2S)-2-[5-amino-1-(5-phospho-beta-D-ribosyl)imidazole-4-carboxamido]succinate + ADP + phosphate + 2 H(+) [RHEA:22628]
  Evidence for the pathway: by sequence model
Step 2 of 2: Adenylosuccinate lyase, gene purB (MW1849), UniProt Q7A0G9, EC 4.3.2.2
  N(6)-(1,2-dicarboxyethyl)-AMP => fumarate + AMP [RHEA:16853]
  (2S)-2-[5-amino-1-(5-phospho-beta-D-ribosyl)imidazole-4-carboxamido]succinate => 5-amino-1-(5-phospho-beta-D-ribosyl)imidazole-4-carboxamide + fumarate [RHEA:23920]

Sub-pathway: 5-formamido-1-(5-phospho-D-ribosyl)imidazole-4-carboxamide from 5-amino-1-(5-phospho-D-ribosyl)imidazole-4-carboxamide (10-formyl THF route)
Step 1 of 1: Bifunctional purine biosynthesis protein PurH, gene purH (MW0956), UniProt Q8NX88, EC 2.1.2.3, 3.5.4.10
  (6R)-10-formyltetrahydrofolate + 5-amino-1-(5-phospho-beta-D-ribosyl)imidazole-4-carboxamide = 5-formamido-1-(5-phospho-D-ribosyl)imidazole-4-carboxamide + (6S)-5,6,7,8-tetrahydrofolate [RHEA:22192]
  IMP + H2O = 5-formamido-1-(5-phospho-D-ribosyl)imidazole-4-carboxamide [RHEA:18445]
  Evidence for the pathway: by sequence model

Sub-pathway: IMP from 5-formamido-1-(5-phospho-D-ribosyl)imidazole-4-carboxamide
Step 1 of 1: Bifunctional purine biosynthesis protein PurH, gene purH (MW0956), UniProt Q8NX88, EC 2.1.2.3, 3.5.4.10
  (6R)-10-formyltetrahydrofolate + 5-amino-1-(5-phospho-beta-D-ribosyl)imidazole-4-carboxamide = 5-formamido-1-(5-phospho-D-ribosyl)imidazole-4-carboxamide + (6S)-5,6,7,8-tetrahydrofolate [RHEA:22192]
  IMP + H2O = 5-formamido-1-(5-phospho-D-ribosyl)imidazole-4-carboxamide [RHEA:18445]
  Evidence for the pathway: by sequence model
